Drug: Edivoxetine hydrochloride (USAN)
KEGG drug D09891

Properties:
- Formula: C18H26FNO4. HCl
- Exact mass: 375.1613
- Mol weight: 375.86

Efficacy:
- Antidepressant, Selective noradrenaline reuptake inhibitor (NRI)

Targets:
- SLC6A2 (NAT1)

Class:
- Neuropsychiatric agent
- DG03085  Selective norepinephrine reuptake inhibitor (NRI)

Classification:
- Drug groups > Neuropsychiatric agent > DG03085  Selective norepinephrine reuptake inhibitor (NRI) > DG01310  Edivoxetine
- Target-based classification of drugs > Transporters > Solute carrier family > SLC6 > SLC6A2 (NAT1)

Comment:
- Treatment of depression and attention deficit disorder
- Chemical structure group: DG01310

Cross-references:
- CAS: 1194374-05-4
- PubChem: 135626641
- LigandBox: D09891
